UDP-N-acetyl-D-mannosamine-3-N (cpd17096) in ModelSEED biochemistry

formula C17H28N4O17P2, charge 0

Formed in:
- NH3 + UDP-N-acetyl-D-mannosamine <=> H+ + UDP-N-acetyl-D-mannosamine-3-N (rxn13912)
Consumed in:
- UDP-N-acetyl-D-mannosamine-3-N <=> H+ + UDP-N-acetyl-D-mannosamine (2NAc3N) acid (rxn13911)